Lgl/aPKC regulates Yki activity by promoting the formation of Hpo/RASSF                         complexes
Lgl/aPKC and Crb regulate the Salvador/Warts/Hippo                     pathway. Linda M Parsons, et al. Fly (Austin). 2010 Oct-Dec;4(4):288-293. PMC3174480, F3

(A) Lgl/aPKC regulates Yki activity by promoting the formation of Hpo/RASSF complexes. Lgl/aPKC regulate the SWH pathway by favoring the formation of inactive Hpo/Rassf over active Hpo/Sav protein complexes. Hpo/Rassf are unable to phophorylate Yki. Consequently, pYki levels are reduced and dephosphorylated Yki enters the nucleus to form a complex with Scalloped (Sd) and activate SWH pathway targets. Perhaps the mislocalization and formation of Hpo/Rassf complexes is due to disruptions in endocytosis. (B). Crb regulates Yki activity by reducing the levels of Ex/Yki complexes. Crb regulates the SWH pathway through direct interactions with Ex. Crb/Ex/Yki form a tripartite complex and Yki is sequestered in the cytoplasm and prevented from entering the nucleus by binding to Expanded (Ex). The overexpression of Crb reduces Ex/Yki complexes, freeing Yki to enter the nucleus, interact with Scalloped (Sd) and activate SWH target genes. It is possible that Ex/Yki complexes are regulated by ubiquitination and/or proteolysis. crb mutant tissue also shows overgrowth due to deregulation of Notch endocytosis but the influence of Notch signaling on SWH pathway targets remains to be determined.

Automatic matches of the figure's words to Drosophila melanogaster gene names (unchecked): crb, cr-b, yki, hpo, Rassf, sav, sd
